Relations of Homo sapiens KRT6B in Comparative Toxicogenomics Database, through Pathway Commons
This database curates links between chemicals and genes. Its gene-to-gene pairs are inferred by rule, often only because both genes are linked to the same chemical, so the cited papers may not show a direct effect.

KRT6B has its expression controlled by TGFB1 [PMID 30165855].
KRT6B has its state changed by ABCB1 [PMID 23896426, 25728017]; ABCG2 [PMID 23896426, 37660740]; ALAD [PMID 16341691, 19515364, 20510440, 23896426, 30025905, 30081045]; ALDH2 [PMID 23896426, 28212632]; BACH1 [PMID 23896426, 36096218]; ESR1 [PMID 23896426, 31689473]; GCLC [PMID 23896426]; GCLM [PMID 23896426, 25728017]; GSTT1 [PMID 23896426, 25728017]; HECTD4 [PMID 23896426, 28212632]; MT1A [PMID 22995156, 23896426]; MT2A [PMID 20303360, 21328412, 22005883, 23896426]; MYL2 [PMID 23896426, 28212632]; OGA; SLC11A2 [PMID 12388109, 22562489, 23896426, 25483413, 28904291]; SLC39A14 [PMID 23896426, 28904291]; SLC39A8 [PMID 22345571, 23896426, 26102734, 34822840]; SLC47A1 [PMID 23896426, 27871888]; SLC47A2 [PMID 23896426, 27871888]; SLC4A7 [PMID 17687451, 23896426]; STIM1 [PMID 23896426, 24953315]; TNF [PMID 22345571, 23896426]; TRPC1 [PMID 23896426, 24953315]; TRPM7 [PMID 23896426, 32080757]; TRPV5 [PMID 23896426, 23968883].
KRT6B has its state changed by TRPV6 [PMID 21146870, 23896426, 23968883]; VDR [PMID 19515364, 20692022, 23433214, 23896426].
KRT6B is affected by 1-chloro-2,4-dinitrobenzene; 17beta-estradiol [PMID 17404688, 19619570, 23019147, 30165855]; 2,3,7,8-tetrachlorodibenzodioxine [PMID 19619570]; 3,4-dichloroaniline [PMID 24172598]; CGP 52608 [PMID 28238834]; N(alpha)-methyl-L-tryptophan [PMID 31054353]; Nicotine [PMID 23825647]; aflatoxin B1 [PMID 27153756]; benzo[a]pyrene [PMID 27901495]; beta-naphthoflavone [PMID 32151702]; bis(2-chloroethyl) sulfide [PMID 18342354, 25102026]; butan-1-ol [PMID 29432896]; cadmium atom; cadmium dichloride [PMID 26472689]; calcitriol [PMID 26485663]; diuron [PMID 24172598]; enzyme inhibitor [PMID 23301498]; ethanol [PMID 29432896]; formaldehyde [PMID 28937961]; isobutanol [PMID 29432896]; lead(0); methylarsonous acid [PMID 24625837]; nickel atom [PMID 24768652, 25583101]; phenyl isocyanate; potassium dichromate [PMID 23718831].
KRT6B is affected by progesterone [PMID 17404688]; sodium arsenite [PMID 29301061, 34032870, 37682722]; troglitazone [PMID 32822399].
KRT6B is in a complex with RORA.